Type: synthetic organic, approved drug

Targets:
- A1 receptor [ADORA1] (agonist, selective; pKi 5.0; human; PMID 16518376)
- A2A receptor [ADORA2A] (agonist, selective; pKi 6.5; human; PMID 16518376)
- A2B receptor [ADORA2B] (agonist, selective; pKi 5.0; human; PMID 16518376)
- A3 receptor [ADORA3] (agonist, selective; pKi 5.0; human; PMID 16518376)

Ligand: regadenoson